Exchange in Lactococcus lactis (part 1 of 2)
Subsystem of OptFlux repository model iNF518, a genome-scale metabolic model of Lactococcus lactis. It holds 479 reactions and 338 genes.

reaction | equation | compartment | EC | gene rule | PMID
AALDH: aryl alcohol dehydrogenase | H + Nicotinamide adenine dinucleotide reduced + Phenylacetaldehyde ⇌ Nicotinamide adenine dinucleotide + Phenylethyl_alcohol | cytoplasm | - | llmg_1991 | -
ACMANApts: N acetyl D mannosamine transport via PTS | N Acetyl D mannosamine [extracellular] + Phosphoenolpyruvate [cytoplasm] → N Acetyl D mannosamine 6 phosphate [cytoplasm] + Pyruvate [cytoplasm] | several | - | - | -
2S6HCC: 2 succinyl 6 hydroxy 2 4 cyclohexadiene 1 carboxylate synthase | 2_Oxoglutarate + H + Isochorismate ⇌ 2 Succinyl 6 hydroxy 2 4 cyclohexadiene 1 carboxylate + CO2 + Pyruvate | cytoplasm | - | llmg_1829 | -
SUCBZS: O succinylbenzoate CoA synthase | 2 Succinyl 6 hydroxy 2 4 cyclohexadiene 1 carboxylate → H2O + o_Succinylbenzoate | cytoplasm | 4.2.1.113 | llmg_1833 | -
SUCBZL: o succinylbenzoate CoA ligase | ATP + Coenzyme_A + o_Succinylbenzoate → AMP + Diphosphate + O Succinylbenzoyl CoA | cytoplasm | 6.2.1.26 | llmg_1832 | -
NPHS: naphthoate synthase | O Succinylbenzoyl CoA → Coenzyme_A + 1 4 Dihydroxy 2 naphthoate | cytoplasm | 4.1.3.36 | llmg_1831 | -
biomass_LLA: biomass equation LLA specific | 0.0064 Polysaccharide units Lactis specific + 0.00074 DNA composition lactis specific + 0.00015 Lipoteichoic acid n16 with 0 38 ala and 062 gal + 0.119 peptidoglycan + 0.004201 Protein for biomass lactis specific v3 + 0.00329 RNA biosynthesis lactis + 39.4 ATP + 0.000138 Cardiolipin lactis specific + 0.0002 Coenzyme_A + 9.6e-05 diglucosyl 1 2 diacylglycerol + 39.4 H2O + 1.3e-05 1 lysyl phosphatidyl glycerol lactis specific + 1.3e-05 monoglucosyl 1 2 diacylglycerol + 0.002 Nicotinamide adenine dinucleotide + 6.1e-05 Phospatidylglycerol Lactis specific + 1e-05 5 6 7 8 Tetrahydrofolate + 1e-05 Thiamine_diphosphate + 0.0002 Undecaprenyl_diphosphate → 39.4 ADP + 39.4 H + 39.4 Phosphate | cytoplasm | - | - | -
biomass_LLA_noATPnoH: biomass equation LLA specific | 0.0064 Polysaccharide units Lactis specific + 0.00074 DNA composition lactis specific + 0.00015 Lipoteichoic acid n16 with 0 38 ala and 062 gal + 0.119 peptidoglycan + 0.004201 Protein for biomass lactis specific v3 + 0.00329 RNA biosynthesis lactis + 0.000138 Cardiolipin lactis specific + 0.0002 Coenzyme_A + 9.6e-05 diglucosyl 1 2 diacylglycerol + H2O + 1.3e-05 1 lysyl phosphatidyl glycerol lactis specific + 1.3e-05 monoglucosyl 1 2 diacylglycerol + 0.002 Nicotinamide adenine dinucleotide + 6.1e-05 Phospatidylglycerol Lactis specific + 1e-05 5 6 7 8 Tetrahydrofolate + 1e-05 Thiamine_diphosphate + 0.0002 Undecaprenyl_diphosphate → | cytoplasm | - | - | - Closed in the default model.
ACACT1r: acetyl CoA C acetyltransferase | 2 Acetyl_CoA ⇌ Acetoacetyl_CoA + Coenzyme_A | cytoplasm | 2.3.1.9 | llmg_0930 | -
HMGCOAS: Hydroxymethylglutaryl CoA synthase | Coenzyme_A + H + Hydroxymethylglutaryl_CoA ⇌ Acetoacetyl_CoA + Acetyl_CoA + H2O | cytoplasm | 2.3.3.10 | llmg_0929 | -
ACALD: acetaldehyde dehydrogenase acetylating | Acetaldehyde + Coenzyme_A + Nicotinamide adenine dinucleotide ⇌ Acetyl_CoA + H + Nicotinamide adenine dinucleotide reduced | cytoplasm | 1.2.1.10 | llmg_2432 | -
ACCOAC: acetyl CoA carboxylase | Acetyl_CoA + ATP + Bicarbonate → ADP + H + Malonyl_CoA + Phosphate | cytoplasm | 6.4.1.2 | llmg_1777 and llmg_1782 and llmg_1779 and llmg_1778 and (llmg_1963 or llmg_2162) | -
MACPMT: Malonyl CoAacyl carrier protein S malonyltransferase | Acyl carrier Protein + Malonyl_CoA → Coenzyme_A + Malonyl acyl carrier protein | cytoplasm | - | llmg_1785 | -
ACOATA: Acetyl CoA ACP transacylase | acyl carrier protein + Acetyl_CoA ⇌ Acetyl_ACP + Coenzyme_A | cytoplasm | 2.3.1.-, 2.3.1.179, 2.3.1.180 | llmg_1787 | -
ACPS2: acyl carrier protein synthase | apoprotein acyl carrier protein + Coenzyme_A → Acyl carrier Protein + H + Adenosine 3 5 bisphosphate | cytoplasm | - | llmg_1786 and llmg_1705 | -
APAT: apolipoprotein N acyl transferase | Acetyl_CoA + H2O + 2 3 4 5 Tetrahydrodipicolinate ⇌ N Acetyl L 2 amino 6 oxopimelate + Coenzyme_A | cytoplasm | - | llmg_0291 | -
HSAT: Acetyl CoAL homoserine O acetyltransferase | Acetyl_CoA + L_Homoserine ⇌ O Acetyl L homoserine + Coenzyme_A | cytoplasm | - | llmg_2182 | -
POR: pyruvate synthase | Coenzyme_A + ferrodoxin oxidized form 42 + Pyruvate ⇌ Acetyl_CoA + CO2 + ferrodoxin reduced form 42 + H | cytoplasm | - | llmg_0447 | -
CS: citrate synthase | Acetyl_CoA + H2O + Oxaloacetate → Citrate + Coenzyme_A + H | cytoplasm | 2.3.3.1, 2.3.3.16, 2.3.3.3 | llmg_0635 | -
ACONT: aconitase | Citrate ⇌ Isocitrate | cytoplasm | 4.2.1.3 | llmg_0636 | - Closed in the default model.
ICDHy: isocitrate dehydrogenase NADP | Isocitrate + Nicotinamide adenine dinucleotide phosphate ⇌ 2_Oxoglutarate + CO2 + Nicotinamide adenine dinucleotide phosphate reduced | cytoplasm | - | llmg_0637 | - Closed in the default model.
ACOTA: acetylornithine transaminase | N2 Acetyl L ornithine + 2_Oxoglutarate ⇌ N Acetyl L glutamate 5 semialdehyde + L_Glutamate | cytoplasm | 2.6.1.11 | llmg_1756 | -
AGPR: N acetyl g glutamyl phosphate reductase | N Acetyl L glutamate 5 semialdehyde + Nicotinamide adenine dinucleotide phosphate + Phosphate ⇌ N Acetyl L glutamyl 5 phosphate + H + Nicotinamide adenine dinucleotide phosphate reduced | cytoplasm | 1.2.1.38 | llmg_1758 | -
AKGTA3: aromatic amino acid transaminase Trp aKG | 2_Oxoglutarate + L_Tryptophan ⇌ L_Glutamate + Indolepyruvate | cytoplasm | - | llmg_0066 | -
GLNS: glutamine synthetase | ATP + L_Glutamate + Ammonium → ADP + L_Glutamine + H + Phosphate | cytoplasm | 6.3.1.2 | llmg_2484 | -
ASNS1: asparagine synthase glutamine hydrolysing | L_Aspartate + ATP + L_Glutamine + H2O → AMP + L_Asparagine + L_Glutamate + H + Diphosphate | cytoplasm | 6.3.5.4 | llmg_0372 or llmg_2506 | -
ASNN: L asparaginase | L_Asparagine + H2O → L_Aspartate + Ammonium | cytoplasm | 3.5.1.1, 3.5.1.38, 3.5.5.4 | llmg_1823 | -
ADSS: adenylosuccinate synthetase | L_Aspartate + GTP + IMP → N6 1 2 Dicarboxyethyl AMP + GDP + 2 H + Phosphate | cytoplasm | 6.3.4.4 | llmg_2201 | -
ADSL1: adenylosuccinate lyase | N6 1 2 Dicarboxyethyl AMP → AMP + Fumarate | cytoplasm | - | llmg_0783 | -
ARGSL: argininosuccinate lyase | N omega L Arginino succinate ⇌ L_Arginine + Fumarate | cytoplasm | 4.3.2.1 | llmg_0139 | -
ARGDI: arginine deiminase | L_Arginine + H2O → L_Citrulline + H + Ammonia | cytoplasm | 3.5.3.6 | llmg_2313 | -
ARGSS: argininosuccinate synthase | L_Aspartate + ATP + L_Citrulline → AMP + N omega L Arginino succinate + H + Diphosphate | cytoplasm | 6.3.4.5 | llmg_0138 | -
ARGORNt3: Arginineornithine antiporter | L_Arginine [extracellular] + L_Ornithine [cytoplasm] ⇌ L_Arginine [cytoplasm] + L_Ornithine [extracellular] | several | - | llmg_2307 or llmg_2311 | -
FRDx: fumarate reductase NADH | Fumarate + H + Nicotinamide adenine dinucleotide reduced ⇌ Nicotinamide adenine dinucleotide + Succinate | cytoplasm | - | llmg_1441 | -
SUCD1: succinate dehydrogenase | FAD + Succinate ⇌ FADH2 + Fumarate | cytoplasm | 1.3.5.1 | llmg_0387 | -
ASPCT: aspartate carbamoyltransferase | L_Aspartate + Carbamoyl_phosphate → N Carbamoyl L aspartate + H + Phosphate | cytoplasm | 2.1.3.2 | llmg_0893 | -
DHORTS: dihydroorotase | S Dihydroorotate + H2O ⇌ N Carbamoyl L aspartate + H | cytoplasm | 3.5.2.3 | llmg_1508 | -
ASPK: aspartate kinase | L_Aspartate + ATP ⇌ 4 Phospho L aspartate + ADP | cytoplasm | 2.7.2.4 | llmg_1820 | -
ASAD: aspartate semialdehyde dehydrogenase | L Aspartate 4 semialdehyde + Nicotinamide adenine dinucleotide phosphate + Phosphate ⇌ 4 Phospho L aspartate + H + Nicotinamide adenine dinucleotide phosphate reduced | cytoplasm | 1.2.1.11 | llmg_0871 | -
ASPR: aspartase racemase | D_Aspartate ⇌ L_Aspartate | cytoplasm | 5.1.1.13 | llmg_2504 | -
PRASCS: phosphoribosylaminoimidazolesuccinocarboxamide synthase | 5 amino 1 5 phospho D ribosyl imidazole 4 carboxylate + L_Aspartate + ATP ⇌ S 2 5 Amino 1 5 phospho D ribosyl imidazole 4 carboxamidosuccinate + ADP + H + Phosphate | cytoplasm | - | llmg_0973 | -
ADSL2: adenylosuccinate lyase | S 2 5 Amino 1 5 phospho D ribosyl imidazole 4 carboxamidosuccinate → 5 Amino 1 5 Phospho D ribosyl imidazole 4 carboxamide + Fumarate | cytoplasm | - | llmg_0783 | -
ASNTRS: Asparaginyl tRNA synthetase | L_Asparagine + ATP + tRNA Asn → AMP + L Asparaginyl tRNA Asn + H + Diphosphate | cytoplasm | 6.1.1.22 | llmg_2017 | -
PROTS_LLA: protein synthesis LLA for lactis v1 | 0.086 L Alanyl tRNA Ala + 0.041 L Arginyl tRNA Arg + 0.059 L Asparaginyl tRNA Asn + 0.031 L Aspartyl tRNA Asp + 0.306 ATP + 0.034 L Cysteinyl tRNA Cys + 0.064 L Glutaminyl tRNA Gln + 0.036 L Glutamyl tRNA Glu + 0.092 Glycyl tRNA Gly + 2 GTP + 2.306 H2O + 0.015 L Histidyl tRNA His + 0.061 L Isoleucyl tRNA Ile + 0.087 L Leucyl tRNA Leu + 0.072 L Lysine tRNA Lys + 0.025 L Methionyl tRNA Met + 0.038 L Phenylalanyl tRNA Phe + 0.035 L Prolyl tRNA Pro + 0.051 L Seryl tRNA Ser + 0.056 L Threonyl tRNA Thr + 0.017 L Tryptophanyl tRNA Trp + 0.027 L Tyrosyl tRNA Tyr + 0.072 L Valyl tRNA Val → 0.001 Protein for biomass Lactis specific v1 + 0.306 ADP + 2 GDP + 2.306 H + 2.306 Phosphate + 0.086 tRNA Ala + 0.041 tRNA Arg + 0.059 tRNA Asn + 0.031 tRNA Asp + 0.034 tRNA Cys + 0.064 tRNA Gln + 0.036 tRNA Glu + 0.092 tRNA Gly + 0.015 tRNA His + 0.061 tRNA Ile + 0.087 tRNA Leu + 0.072 tRNA Lys + 0.025 tRNA Met + 0.038 tRNA Phe + 0.035 tRNA Pro + 0.051 tRNA Ser + 0.056 tRNA Thr + 0.017 tRNA Trp + 0.027 tRNA Tyr + 0.072 tRNA Val | cytoplasm | - | - | - Closed in the default model.
ALATRS: Alanyl tRNA synthetase | L_Alanine + ATP + tRNA Ala → L Alanyl tRNA Ala + AMP + H + Diphosphate | cytoplasm | 6.1.1.7 | llmg_1906 | -
PROTS_LLA_v2: protein synthesis LLA for lactis v2 | 0.087 L Alanyl tRNA Ala + 0.042 L Arginyl tRNA Arg + 0.047 L Asparaginyl tRNA Asn + 0.047 L Aspartyl tRNA Asp + 0.306 ATP + 0.049 L Cysteinyl tRNA Cys + 0.055 L Glutaminyl tRNA Gln + 0.055 L Glutamyl tRNA Glu + 0.01 Glycyl tRNA Gly + 2 GTP + 2.306 H2O + 0.018 L Histidyl tRNA His + 0.058 L Isoleucyl tRNA Ile + 0.088 L Leucyl tRNA Leu + 0.056 L Lysine tRNA Lys + 0.02 L Methionyl tRNA Met + 0.04 L Phenylalanyl tRNA Phe + 0.043 L Prolyl tRNA Pro + 0.059 L Seryl tRNA Ser + 0.066 L Threonyl tRNA Thr + 0.008 L Tryptophanyl tRNA Trp + 0.03 L Tyrosyl tRNA Tyr + 0.073 L Valyl tRNA Val → 0.001 Protein for biomass Lactis specific v1 + 0.306 ADP + 2 GDP + 2.306 H + 2.306 Phosphate + 0.087 tRNA Ala + 0.042 tRNA Arg + 0.047 tRNA Asn + 0.047 tRNA Asp + 0.049 tRNA Cys + 0.055 tRNA Gln + 0.055 tRNA Glu + 0.01 tRNA Gly + 0.018 tRNA His + 0.058 tRNA Ile + 0.088 tRNA Leu + 0.056 tRNA Lys + 0.02 tRNA Met + 0.04 tRNA Phe + 0.043 tRNA Pro + 0.059 tRNA Ser + 0.066 tRNA Thr + 0.008 tRNA Trp + 0.03 tRNA Tyr + 0.073 tRNA Val | cytoplasm | - | - | - Closed in the default model.
CYSTRS: Cysteinyl tRNA synthetase | ATP + L_Cysteine + tRNA Cys → AMP + L Cysteinyl tRNA Cys + H + Diphosphate | cytoplasm | 6.1.1.15, 6.1.1.16 | llmg_2040 | -
PROTS_LLA_v3: protein synthesis LLA for lactis v3 | 0.087 L Alanyl tRNA Ala + 0.042 L Arginyl tRNA Arg + 0.047 L Asparaginyl tRNA Asn + 0.047 L Aspartyl tRNA Asp + 0.306 ATP + 0.049 L Cysteinyl tRNA Cys + 0.055 L Glutaminyl tRNA Gln + 0.055 L Glutamyl tRNA Glu + 0.059 Glycyl tRNA Gly + 2 GTP + 2.307 H2O + 0.018 L Histidyl tRNA His + 0.058 L Isoleucyl tRNA Ile + 0.088 L Leucyl tRNA Leu + 0.056 L Lysine tRNA Lys + 0.02 L Methionyl tRNA Met + 0.04 L Phenylalanyl tRNA Phe + 0.043 L Prolyl tRNA Pro + 0.059 L Seryl tRNA Ser + 0.066 L Threonyl tRNA Thr + 0.008 L Tryptophanyl tRNA Trp + 0.03 L Tyrosyl tRNA Tyr + 0.073 L Valyl tRNA Val → 0.001 Protein for biomass lactis specific v3 + 0.306 ADP + 2 GDP + 2.306 H + 2.306 Phosphate + 0.087 tRNA Ala + 0.042 tRNA Arg + 0.047 tRNA Asn + 0.047 tRNA Asp + 0.049 tRNA Cys + 0.055 tRNA Gln + 0.055 tRNA Glu + 0.059 tRNA Gly + 0.018 tRNA His + 0.058 tRNA Ile + 0.088 tRNA Leu + 0.056 tRNA Lys + 0.02 tRNA Met + 0.04 tRNA Phe + 0.043 tRNA Pro + 0.059 tRNA Ser + 0.066 tRNA Thr + 0.008 tRNA Trp + 0.03 tRNA Tyr + 0.073 tRNA Val | cytoplasm | - | - | -
GLUTRS2: Glutamyl tRNAgln synthetase | ATP + L_Glutamate + tRNA Gln → AMP + glutamine tRNA charged with glutamate + H + Diphosphate | cytoplasm | - | llmg_2332 | -
GLNTRS2: Glutaminyl tRNA synthetase | ATP + glutamine tRNA charged with glutamate + Ammonium → AMP + L Glutaminyl tRNA Gln + H + Diphosphate | cytoplasm | - | llmg_0175 and llmg_0176 and llmg_0174 | -
GLUTRS: Glutamyl tRNA synthetase | ATP + L_Glutamate + tRNA Glu → AMP + L Glutamyl tRNA Glu + H + Diphosphate | cytoplasm | 6.1.1, 6.1.1.17, 6.1.1.24 | llmg_2332 | -
GLYTRS: Glycyl tRNA synthetase | ATP + Glycine + tRNA Gly → AMP + Glycyl tRNA Gly + H + Diphosphate | cytoplasm | 6.1.1.14 | llmg_1477 and llmg_1478 | -
HISTRS: Histidyl tRNA synthetase | ATP + L_Histidine + tRNA His → AMP + H + L Histidyl tRNA His + Diphosphate | cytoplasm | 6.1.1.21 | llmg_2217 or llmg_1297 | -
ILETRS: Isoleucyl tRNA synthetase | ATP + L_Isoleucine + tRNA Ile → AMP + H + L Isoleucyl tRNA Ile + Diphosphate | cytoplasm | 6.1.1.5 | llmg_2053 | -
LYSTRS: Lysyl tRNA synthetase | ATP + L_Lysine + tRNA Lys → AMP + H + L Lysine tRNA Lys + Diphosphate | cytoplasm | 6.1.1.6 | llmg_0389 | -
LPGS_LLA: lysylphosphatidyl glycerol synthetase | L Lysine tRNA Lys + 0.01 Phospatidylglycerol Lactis specific → 0.01 1 lysyl phosphatidyl glycerol lactis specific + tRNA Lys | cytoplasm | - | - | -
METTRS: Methionyl tRNA synthetase | ATP + L_Methionine + tRNA Met → AMP + H + L Methionyl tRNA Met + Diphosphate | cytoplasm | 6.1.1.10 | llmg_1764 | -
PHETRS: Phenylalanyl tRNA synthetase | ATP + L_Phenylalanine + tRNA Phe → AMP + H + L Phenylalanyl tRNA Phe + Diphosphate | cytoplasm | 6.1.1.20 | llmg_2195 and llmg_2196 | -
PROTRS: Prolyl tRNA synthetase | ATP + L_Proline + tRNA Pro → AMP + H + Diphosphate + L Prolyl tRNA Pro | cytoplasm | 6.1.1.15 | llmg_2412 | -
SERTRS: Seryl tRNA synthetase | ATP + L_Serine + tRNA Ser → AMP + H + Diphosphate + L Seryl tRNA Ser | cytoplasm | 6.1.1.11 | llmg_0722 | -
GLUR: glutamate racemase | D_Glutamate ⇌ L_Glutamate | cytoplasm | 5.1.1.3 | llmg_1187 | -
HSTPT: histidinol phosphate transaminase | L_Glutamate + 3 Imidazol 4 yl 2 oxopropyl phosphate → 2_Oxoglutarate + H + L Histidinol phosphate | cytoplasm | 2.6.1.9 | llmg_1298 | -
GLUSy: glutamate synthase NADPH | 2_Oxoglutarate + L_Glutamine + H + Nicotinamide adenine dinucleotide phosphate reduced → 2 L_Glutamate + Nicotinamide adenine dinucleotide phosphate | cytoplasm | 1.4.1.13 | llmg_1183 and llmg_1184 | -
OHPBAT: O Phospho 4 hydroxy L threonine2 oxoglutarate aminotransferase | L_Glutamate + 2 Oxo 3 hydroxy 4 phosphobutanoate ⇌ 2_Oxoglutarate + O Phospho 4 hydroxy L threonine | cytoplasm | 2.6.1.52 | llmg_0565 | -
PHETA1: phenylalanine transaminase | 2_Oxoglutarate + L_Phenylalanine ⇌ L_Glutamate + Phenylpyruvate | cytoplasm | 2.6.1.1, 2.6.1.5, 2.6.1.57 | llmg_1298 | -
ORNTAC: ornithine transacetylase | N2 Acetyl L ornithine + L_Glutamate ⇌ N Acetyl L glutamate + L_Ornithine | cytoplasm | 2.3.1.35 | llmg_1757 | -
ACGK: acetylglutamate kinase | N Acetyl L glutamate + ATP → N Acetyl L glutamyl 5 phosphate + ADP | cytoplasm | 2.7.2.8 | llmg_1755 | -
CARORSr: N5 carboxyethyl ornithine synthase | H + Nicotinamide adenine dinucleotide phosphate reduced + L_Ornithine + Pyruvate ⇌ N5 L 1 carboxyethyl L ornithine + H2O + Nicotinamide adenine dinucleotide phosphate | cytoplasm | - | llmg_1237 | -
ORNCD: ornithine cyclodeaminase | L_Ornithine → H + Ammonia + L_Proline | cytoplasm | 4.3.1.12 | llmg_1149 | -
araphe1: aromatic amino acid aminotransferase phenylalanine | 4 Methyl 2 oxopentanoate + L_Phenylalanine ⇌ L_Leucine + Phenylpyruvate | cytoplasm | - | llmg_0066 | -
aratry1: aromatic amino acid aminotransferase tryptophan | 4 Methyl 2 oxopentanoate + L_Tryptophan ⇌ Indolepyruvate + L_Leucine | cytoplasm | - | llmg_0066 | -
araphe3: aromatic amino acid aminotransferase phenylalanine | Indolepyruvate + L_Phenylalanine ⇌ Phenylpyruvate + L_Tryptophan | cytoplasm | - | llmg_0066 | -
araphe2: aromatic amino acid aminotransferase phenylalanine | S 3 Methyl 2 oxopentanoate + L_Phenylalanine ⇌ L_Isoleucine + Phenylpyruvate | cytoplasm | - | llmg_0066 | -
aratry2: aromatic amino acid aminotransferase tryptophan | S 3 Methyl 2 oxopentanoate + L_Tryptophan ⇌ L_Isoleucine + Indolepyruvate | cytoplasm | - | llmg_0066 | -
aratyr2: aromatic amino acid aminotransferase tyrosine | S 3 Methyl 2 oxopentanoate + L_Tyrosine ⇌ 3 4 Hydroxyphenyl pyruvate + L_Isoleucine | cytoplasm | - | llmg_0066 | -
aratyr1: aromatic amino acid aminotransferase tyrosine | 4 Methyl 2 oxopentanoate + L_Tyrosine ⇌ 3 4 Hydroxyphenyl pyruvate + L_Leucine | cytoplasm | - | llmg_0066 | -
aratyr3: aromatic amino acid aminotransferase tyrosine | Phenylpyruvate + L_Tyrosine ⇌ 3 4 Hydroxyphenyl pyruvate + L_Phenylalanine | cytoplasm | - | llmg_0066 | -
aratyr4: aromatic amino acid aminotransferase tyrosine | Indolepyruvate + L_Tyrosine ⇌ 3 4 Hydroxyphenyl pyruvate + L_Tryptophan | cytoplasm | - | llmg_0066 | -
HISTP: histidinol phosphatase | H2O + L Histidinol phosphate → L_Histidinol + Phosphate | cytoplasm | 3.1.3.15 | llmg_1288 | -
HISTD: histidinol dehydrogenase | H2O + L_Histidinol + 2 Nicotinamide adenine dinucleotide → 3 H + L_Histidine + 2 Nicotinamide adenine dinucleotide reduced | cytoplasm | 1.1.1.23 | llmg_1295 | -
CBPS: carbamoyl phosphate synthase glutamine hydrolysing | 2 ATP + L_Glutamine + H2O + Bicarbonate → 2 ADP + Carbamoyl_phosphate + L_Glutamate + 2 H + Phosphate | cytoplasm | 6.3.5.5 | llmg_0894 and llmg_1089 | -
CTPS2: CTP synthase glutamine | ATP + L_Glutamine + H2O + UTP → ADP + CTP + L_Glutamate + 2 H + Phosphate | cytoplasm | 6.3.4.2 | llmg_0467 | -
DASYN_LLA: CDP Diacylglycerol synthetase Lactis specific | CTP + H + 0.01 phosphatidic acid Lactis specific ⇌ 0.01 CDPdiacylglycerol lactis specific + Diphosphate | cytoplasm | - | llmg_2414 | -
PGSA_LLA: Phosphatidylglycerol synthase lactis specific | 0.01 CDPdiacylglycerol lactis specific + sn Glycerol 3 phosphate ⇌ CMP + H + 0.01 Phosphatidylglycerophosphate lactis specific | cytoplasm | - | llmg_2224 | -
PGPP_LLA: Phosphatidylglycerol phosphate phosphatase Lactis specific | H2O + 0.01 Phosphatidylglycerophosphate lactis specific → 0.01 Phospatidylglycerol Lactis specific + Phosphate | cytoplasm | - | - | -
CLPNS_LLA: Cardiolipin Synthase lactis specific | 0.02 Phospatidylglycerol Lactis specific ⇌ 0.01 Cardiolipin lactis specific + Glycerol | cytoplasm | - | llmg_1558 | -
ALCD19: alcohol dehydrogenase glycerol | D_Glyceraldehyde + H + Nicotinamide adenine dinucleotide reduced ⇌ Glycerol + Nicotinamide adenine dinucleotide | cytoplasm | 1.1.1.21, 1.1.1.72 | llmg_0955 | -
GLYK: glycerol kinase | ATP + Glycerol → ADP + sn Glycerol 3 phosphate + H | cytoplasm | 2.7.1.30 | llmg_1050 or llmg_1099 | -
G3PCT: glycerol 3 phosphate cytidylyltransferase | CTP + sn Glycerol 3 phosphate + H → CDPglycerol + Diphosphate | cytoplasm | 2.7.7.39 | llmg_1606 | -
CGPT: CDP glycerol glycerophosphotransferase | CDPglycerol + Undecaprenyl diphospho N acetylglucosamine N acetylmannosamine → CMP + H + Undecaprenyl diphospho N acetylglucosamine N acetylmannosamine glycerolphosphate | cytoplasm | - | llmg_1604 | -
CRPT_25: CDP ribitol phosphoribitoltransferase 25 units with ribitol P | 25 CDPribitol + Undecaprenyl diphospho N acetylglucosamine N acetylmannosamine glycerolphosphate → 25 CMP + 25 H + undecaprenyl teichoic acid with ribitol | cytoplasm | - | llmg_1603 and (llmg_1622 and llmg_1623) | -
G3PD1: glycerol 3 phosphate dehydrogenase NAD | sn Glycerol 3 phosphate + Nicotinamide adenine dinucleotide ⇌ Dihydroxyacetone_phosphate + H + Nicotinamide adenine dinucleotide reduced | cytoplasm | 1.1.1.8, 1.1.1.94 | llmg_1114 | -
ALKP: alkaline phosphatase | Dihydroxyacetone_phosphate + H2O → Dihydroxyacetone + Phosphate | cytoplasm | 3.1.3, 3.1.3.1, 3.1.3.2 | llmg_1854 | -
G3PD2: glycerol 3 phosphate dehydrogenase NADP | sn Glycerol 3 phosphate + Nicotinamide adenine dinucleotide phosphate ⇌ Dihydroxyacetone_phosphate + H + Nicotinamide adenine dinucleotide phosphate reduced | cytoplasm | 1.1.1.94 | llmg_1114 | -
G3PD8: glycerol 3 phosphate dehydrogenase FAD | FAD + sn Glycerol 3 phosphate ⇌ Dihydroxyacetone_phosphate + FADH2 | cytoplasm | - | llmg_1098 | -
G3PD4: glycerol 3 phosphate dehydrogenase menaquinone 7 | sn Glycerol 3 phosphate + Menaquinone_7 → Dihydroxyacetone_phosphate + Menaquinol_7 | cytoplasm | - | llmg_1098 | - Closed in the default model.
CYTB_B2: menaquinol oxidase 71 protons | 2 H [cytoplasm] + Menaquinol_7 [cytoplasm] + 0.5 O2 [cytoplasm] → H2O [cytoplasm] + 2 H [extracellular] + Menaquinone_7 [cytoplasm] | several | - | (llmg_1863 and llmg_1864) and llmg_1862 and llmg_1861 | - Closed in the default model.
NADH4: NADH dehydrogenase Menaquinone 7 no proton | H + Menaquinone_7 + Nicotinamide adenine dinucleotide reduced → Menaquinol_7 + Nicotinamide adenine dinucleotide | cytoplasm | - | llmg_1735 or llmg_1734 | - Closed in the default model.
GAT1_LLA: glycerol 3 phosphate acyltransferase Lactis specific | 0.03 cis Hexadec 2 enoyl acyl carrier protein + 0.44 cis Octadec 2 enoyl acyl carrier protein + 0.005 cis Tetradec 2 enoyl acyl carrier protein + 0.13 cyclopropanoyl octadecanoyl acyl carrier protein + sn Glycerol 3 phosphate + 0.295 Hexadecanoyl acyl carrier protein + 0.01 Octadecanoyl acyl carrier protein + 0.09 Tetradecanoyl acyl carrier protein → Acyl carrier Protein + 0.01 1 Acyl sn glycerol 3 phosphate lactis specific | cytoplasm | - | - | -
AGAT_LLA: 1 Acyl glycerol 3 phosphate acyltransferase lactis specific specific | 0.03 cis Hexadec 2 enoyl acyl carrier protein + 0.44 cis Octadec 2 enoyl acyl carrier protein + 0.005 cis Tetradec 2 enoyl acyl carrier protein + 0.01 1 Acyl sn glycerol 3 phosphate lactis specific + 0.13 cyclopropanoyl octadecanoyl acyl carrier protein + 0.295 Hexadecanoyl acyl carrier protein + 0.01 Octadecanoyl acyl carrier protein + 0.09 Tetradecanoyl acyl carrier protein → Acyl carrier Protein + 0.01 phosphatidic acid Lactis specific | cytoplasm | - | llmg_0119 | -
PAP_LLA: phosphatidic acid phosphatase | H2O + 0.01 phosphatidic acid Lactis specific → 0.01 1 2 diacylglycerol lactis specific + Phosphate | cytoplasm | - | - | -
DAGGT_LLA: 1 2 diacylglycerol 3 glucosyltransferase Lactis specific | 0.01 1 2 diacylglycerol lactis specific + 2 UDPglucose → 0.01 diglucosyl 1 2 diacylglycerol + 2 H + 2 UDP | cytoplasm | - | llmg_2420 and llmg_2421 | -
LTAS_LLA: Lipoteichoic acid synthase LPL specific | 0.01 diglucosyl 1 2 diacylglycerol + 0.16 Phospatidylglycerol Lactis specific → 0.16 1 2 diacylglycerol lactis specific + 0.01 Lipoteichoic acid n16 Lactis specific | cytoplasm | - | - | -
DAGK_LLA: Diacylglycerol kinase Lactis specific | 0.01 1 2 diacylglycerol lactis specific + ATP → ADP + H + 0.01 phosphatidic acid Lactis specific | cytoplasm | - | llmg_1486 | -
UGT1_LLA: UDP glucosyltransferase monoacylglycerol | 0.01 1 2 diacylglycerol lactis specific + UDPglucose → H + 0.01 monoglucosyl 1 2 diacylglycerol + UDP | cytoplasm | - | llmg_0913 | -
UGT2_LLA: UDP glucosyltransferase diacylglycerol | 0.01 monoglucosyl 1 2 diacylglycerol + UDPglucose → 0.01 diglucosyl 1 2 diacylglycerol + H + UDP | cytoplasm | - | llmg_0913 | -
DALTAL_LLA: D Alanine lipoteichoic acid ligase | 0.01 Lipoteichoic acid n16 Lactis specific + 6 D_Alanine + 6 ATP → 0.01 Lipoteichoic acid n16 with 038 ala substitutions + 6 ADP + 6 Phosphate | cytoplasm | - | llmg_1219 and llmg_1220 and llmg_1221 and llmg_1222 | -
GALTAL: Galactose lipoteichoic acid ligase | 0.01 Lipoteichoic acid n16 with 038 ala substitutions + 9.8 UDPgalactose → 0.01 Lipoteichoic acid n16 with 0 38 ala and 062 gal + 9.8 H + 9.8 UDP | cytoplasm | - | - | -
PPNCL: phosphopantothenate cysteine ligase | D 4 Phosphopantothenate + CTP + L_Cysteine → N R 4 Phosphopantothenoyl L cysteine + CDP + H + Phosphate | cytoplasm | 6.3.2.5 | llmg_0543 | -
PPCDC: phosphopantothenoylcysteine decarboxylase | N R 4 Phosphopantothenoyl L cysteine + H → CO2 + Pantetheine 4 phosphate | cytoplasm | 4.1.1.36 | llmg_0543 | -
CYTK1: cytidylate kinase CMP | ATP + CMP ⇌ ADP + CDP | cytoplasm | 2.7.4.14, 2.7.4.25 | llmg_0732 | -
RNAS_LLA: RNA synthesis lactis specific | 0.66 ATP + 0.2 CTP + 0.32 GTP + 0.4 H2O + 0.22 UTP → 0.01 RNA biosynthesis lactis + 0.4 ADP + 0.4 H + 0.4 Phosphate + Diphosphate | cytoplasm | - | - | -
GF6PTA: glutamine fructose 6 phosphate transaminase | D Fructose 6 phosphate + L_Glutamine → D Glucosamine 6 phosphate + L_Glutamate | cytoplasm | 2.6.1.16 | llmg_1516 | -
G6PDA: glucosamine 6 phosphate deaminase | D Glucosamine 6 phosphate + H2O → D Fructose 6 phosphate + Ammonium | cytoplasm | 3.5.99.6 | llmg_0928 | -
MAN6PI: mannose 6 phosphate isomerase | D Mannose 6 phosphate ⇌ D Fructose 6 phosphate | cytoplasm | 5.3.1.8 | llmg_1789 | -
TKT2: transketolase | D Erythrose 4 phosphate + D Xylulose 5 phosphate ⇌ D Fructose 6 phosphate + Glyceraldehyde 3 phosphate | cytoplasm | 2.2.1.1 | llmg_0868 | -
TKT1: transketolase | alpha D Ribose 5 phosphate + D Xylulose 5 phosphate ⇌ Glyceraldehyde 3 phosphate + Sedoheptulose 7 phosphate | cytoplasm | 2.2.1.1 | llmg_0868 | -
S7PI: sedoheptulose 7 phosphate isomerase | Sedoheptulose 7 phosphate ⇌ D Glycero D manno heptose 7 phosphate | cytoplasm | 5.3.1.28 | llmg_2346 | -
PGAMT: phosphoglucosamine mutase | D Glucosamine 1 phosphate ⇌ D Glucosamine 6 phosphate | cytoplasm | 5.4.2.10 | llmg_0451 | -
GLUPRT: glutamine phosphoribosyldiphosphate amidotransferase | L_Glutamine + H2O + 5 Phospho alpha D ribose 1 diphosphate → L_Glutamate + Diphosphate + 5 Phospho beta D ribosylamine | cytoplasm | 2.4.2.14 | llmg_0977 | -
PRAGS: phosphoribosylglycinamide synthetase | ATP + Glycine + 5 Phospho beta D ribosylamine → ADP + N1 5 Phospho D ribosyl glycinamide + H + Phosphate | cytoplasm | - | llmg_0997 | -
GMPS2: GMP synthase glutamine hydrolysing | ATP + L_Glutamine + H2O + Xanthosine 5 phosphate → AMP + L_Glutamate + GMP + 2 H + Diphosphate | cytoplasm | 6.3.5.2 | llmg_1008 | -
GK1: guanylate kinase GMPATP | ATP + GMP ⇌ ADP + GDP | cytoplasm | 2.7.4.8 | llmg_2155 | -
GK2: guanylate kinase GMPdATP | dATP + GMP ⇌ dADP + GDP | cytoplasm | 2.7.4.8 | llmg_2155 | -
DADK: deoxyadenylate kinase | ATP + dAMP ⇌ ADP + dADP | cytoplasm | 2.7.4.11, 2.7.4.13, 2.7.4.3 | llmg_2359 | -
GMPR: GMP reductase | GMP + 2 H + Nicotinamide adenine dinucleotide phosphate reduced → IMP + Nicotinamide adenine dinucleotide phosphate + Ammonium | cytoplasm | 1.7.1.7 | llmg_1412 | -
IMPC: IMP cyclohydrolase | H2O + IMP ⇌ 5 Formamido 1 5 phospho D ribosyl imidazole 4 carboxamide | cytoplasm | 2.1.2.3, 3.5.4.10 | llmg_0994 | -
IMPD: IMP dehydrogenase | H2O + IMP + Nicotinamide adenine dinucleotide → H + Nicotinamide adenine dinucleotide reduced + Xanthosine 5 phosphate | cytoplasm | 1.1.1.205 | llmg_0230 | -
IG3PS: Imidazole glycerol 3 phosphate synthase | L_Glutamine + 5 5 phospho 1 deoxyribulos 1 ylamino methylideneamino 1 5 phosphoribosyl imidazole 4 carboxamide → 5 Amino 1 5 Phospho D ribosyl imidazole 4 carboxamide + D erythro 1 Imidazol 4 yl glycerol 3 phosphate + L_Glutamate + 2 H | cytoplasm | 2.4.2.-, 4.1.3.-, 4.3.2. | llmg_1290 and llmg_1292 | -
PRFGS: phosphoribosylformylglycinamidine synthase | ATP + N2 Formyl N1 5 phospho D ribosyl glycinamide + L_Glutamine + H2O → ADP + 2 Formamido N1 5 phospho D ribosyl acetamidine + L_Glutamate + 2 H + Phosphate | cytoplasm | 6.3.5.3 | llmg_0974 and llmg_0975 and llmg_0976 | -
PRAIS: phosphoribosylaminoimidazole synthetase | ATP + 2 Formamido N1 5 phospho D ribosyl acetamidine → ADP + 5 amino 1 5 phospho D ribosyl imidazole + H + Phosphate | cytoplasm | 6.3.3.1 | llmg_0987 | -
AHMMPS: 4 amino 5 hydroxymethyl 2 methylpyrimidine synthetase | 5 amino 1 5 phospho D ribosyl imidazole + H2O → 4 Amino 5 hydroxymethyl 2 methylpyrimidine + Glycolaldehyde + 0.5 O2 + Phosphate | cytoplasm | - | llmg_1450 or llmg_0388 | -
AIRC: phosphoribosylaminoimidazole carboxylase | 5 amino 1 5 phospho D ribosyl imidazole + CO2 → 5 amino 1 5 phospho D ribosyl imidazole 4 carboxylate + H | cytoplasm | - | llmg_0999 and llmg_1000 | -
CITt3: citrate transport out via proton antiport | Citrate [cytoplasm] + H [extracellular] → Citrate [extracellular] + H [cytoplasm] | several | - | - | - Closed in the default model.
G1PACT: glucosamine 1 phosphate N acetyltransferase | Acetyl_CoA + D Glucosamine 1 phosphate → N Acetyl D glucosamine 1 phosphate + Coenzyme_A + H | cytoplasm | 2.3.1.157, 2.3.1.4 | llmg_2076 | -
UAGDP: UDP N acetylglucosamine diphosphorylase | N Acetyl D glucosamine 1 phosphate + H + UTP → Diphosphate + UDP N acetyl D glucosamine | cytoplasm | 2.7.7.23 | llmg_2076 | -
ACGAMT: UDP N acetylglucosamineundecaprenylphosphate N acetylglucosamine 1 phosphate transferase | UDP N acetyl D glucosamine + Undecaprenyl_phosphate → UMP + Undecaprenyl diphospho N acetyl glucosamine | cytoplasm | - | llmg_1976 | -
CPSS_LLA: CPS synthase complex LLA specific | dTDP 6 deoxy L mannose + 4 H2O + 2 UDPglucose + UDPgalactose ⇌ Polysaccharide units Lactis specific + dTDP + 5 H + 2 UDP + UMP | cytoplasm | - | - | -
DTMPK: dTMP kinase | ATP + dTMP ⇌ ADP + dTDP | cytoplasm | 2.7.4.12, 2.7.4.13, 2.7.4.9 | llmg_0415 | -
URIDK1: uridylate kinase UMP | ATP + UMP → ADP + UDP | cytoplasm | - | llmg_2285 | -
UAGCVT: UDP N acetylglucosamine 1 carboxyvinyltransferase | Phosphoenolpyruvate + UDP N acetyl D glucosamine → Phosphate + UDP N acetyl 3 O 1 carboxyvinyl D glucosamine | cytoplasm | 2.5.1.7 | llmg_0517 or llmg_0326 | -
UAPGR: UDP N acetylenolpyruvoylglucosamine reductase | H + Nicotinamide adenine dinucleotide phosphate reduced + UDP N acetyl 3 O 1 carboxyvinyl D glucosamine → Nicotinamide adenine dinucleotide phosphate + UDP N acetylmuramate | cytoplasm | 1.3.1.98 | llmg_1329 | -
UAMAS: UDP N acetylmuramoyl L alanine synthetase | L_Alanine + ATP + UDP N acetylmuramate → ADP + H + Phosphate + UDP N acetylmuramoyl L alanine | cytoplasm | 6.3.2.8 | llmg_2316 | -
UAMAGS: UDP N acetylmuramoyl L alanyl D glutamate synthetase | ATP + D_Glutamate + UDP N acetylmuramoyl L alanine → ADP + H + Phosphate + UDP N acetylmuramoyl L alanyl D glutamate | cytoplasm | 6.3.2.9 | llmg_0912 | -
UAAGDS: UDP N acetylmuramoyl L alanyl D glutamyl meso 2 6 diaminopimelate synthetase | meso 2 6 Diaminoheptanedioate + ATP + UDP N acetylmuramoyl L alanyl D glutamate → ADP + H + Phosphate + UDP N acetylmuramoyl L alanyl D gamma glutamyl meso 2 6 diaminopimelate | cytoplasm | 6.3.2.13 | llmg_1989 | -
UAGPT1: UDP N acetylglucosamine N acetylmuramyl pentapeptide pyrophosphoryl undecaprenol N acetylglucosamine transferase | Undecaprenyl diphospho N acetylmuramoyl L alanyl D glutamyl L lysyl D alanyl D alanine + UDP N acetyl D glucosamine → H + Undecaprenyl diphospho N acetylmuramoyl N acetylglucosamine L alanyl D glutamyl L lysyl D alanyl D alanine + UDP | cytoplasm | 2.4.1.227 | llmg_0913 | -
PGGT2: peptidoglycan glycosyltransferase | Undecaprenyl diphospho N acetylmuramoyl N acetylglucosamine L alanyl D glutamyl L lysyl D alanyl D alanine → peptidoglycan + Undecaprenyl_diphosphate | cytoplasm | - | (llmg_0511 and llmg_2392 and llmg_1679) or (llmg_0511 and llmg_2392 and llmg_0358) | -
HARAAT: N hydroxyarylamine O acetyltransferase | Acetyl_CoA + N_Hydroxyarylamine → N_Acetoxyarylamine + Coenzyme_A | cytoplasm | - | llmg_0500 | -
kaasIII: beta ketoacyl ACP synthase III | Acetyl_CoA + H + Malonyl acyl carrier protein → Acetoacetyl acyl carrier protein + CO2 + Coenzyme_A | cytoplasm | - | 375 | -
HBUR1: 3R 3 Hydroxybutanoyl acyl carrier proteinNADP oxidoreductase | Acetoacetyl acyl carrier protein + H + Nicotinamide adenine dinucleotide phosphate reduced → 3R 3 Hydroxybutanoyl acyl carrier protein + Nicotinamide adenine dinucleotide phosphate | cytoplasm | - | llmg_1784 | -
HBUHL1: 3R 3 Hydroxybutanoyl acyl carrier protein hydro lyase | 3R 3 Hydroxybutanoyl acyl carrier protein → But 2 enoyl acyl carrier protein + H2O | cytoplasm | - | llmg_0538 or llmg_1781 | -
BTMAT1: Butyryl acyl carrier proteinmalonyl CoA C acyltransferase | But 2 enoyl acyl carrier protein + H + Nicotinamide adenine dinucleotide reduced → Butyryl acyl carrier protein + Nicotinamide adenine dinucleotide | cytoplasm | - | llmg_0539 | -
MCMAT2: Butyryl acyl carrier proteinmalonyl acyl carrier proteinC acyltransferase decarboxylating | Butyryl acyl carrier protein + H + Malonyl acyl carrier protein → 3 Oxohexanoyl acyl carrier protein + Acyl carrier Protein + CO2 | cytoplasm | - | llmg_1783 | -
HHYR2: 3R 3 Hydroxyhexanoyl acyl carrier proteinNADP oxidoreductase | 3 Oxohexanoyl acyl carrier protein + H + Nicotinamide adenine dinucleotide phosphate reduced → R 3 Hydroxyhexanoyl acp + Nicotinamide adenine dinucleotide phosphate | cytoplasm | - | llmg_1784 | -
HHYHL2: 3R 3 Hydroxybutanoyl acyl carrier protein hydro lyase | R 3 Hydroxyhexanoyl acp → trans Hex 2 enoyl acp + H2O | cytoplasm | - | llmg_0538 or llmg_1781 | -
HEMAT2: Hexanoyl acyl carrier proteinmalonyl CoA C acyltransferase | trans Hex 2 enoyl acp + H + Nicotinamide adenine dinucleotide reduced → Hexanoyl acyl carrier protein + Nicotinamide adenine dinucleotide | cytoplasm | - | llmg_0539 | -
MCMAT3: Hexanoyl acyl carrier proteinmalonyl acyl carrier protein C acyltransferase | H + Hexanoyl acyl carrier protein + Malonyl acyl carrier protein → 3 Oxooctanoyl acyl carrier protein + Acyl carrier Protein + CO2 | cytoplasm | - | llmg_1783 | -
HOCR3: 3R 3 Hydroxyoctanoyl acyl carrier proteinNADP oxidoreductase | 3 Oxooctanoyl acyl carrier protein + H + Nicotinamide adenine dinucleotide phosphate reduced → R 3 Hydroxyoctanoyl acyl carrier protein + Nicotinamide adenine dinucleotide phosphate | cytoplasm | - | llmg_1784 | -
HOCHL3: 3R 3 Hydroxybutanoyl acyl carrier protein hydro lyase | R 3 Hydroxyoctanoyl acyl carrier protein → trans Oct 2 enoyl acp + H2O | cytoplasm | - | llmg_0538 or llmg_1781 | -
OCMAT3: Octanoyl acyl carrier proteinmalonyl CoA C acyltransferase | trans Oct 2 enoyl acp + H + Nicotinamide adenine dinucleotide reduced → Nicotinamide adenine dinucleotide + Octanoyl acyl carrier protein | cytoplasm | - | llmg_0539 | -
MCMAT4: Octanoyl acyl carrier proteinmalonyl acyl carrier protein C acyltransferase decarboxylating | H + Malonyl acyl carrier protein + Octanoyl acyl carrier protein → 3 Oxodecanoyl acyl carrier protein + Acyl carrier Protein + CO2 | cytoplasm | - | llmg_1783 | -
HDER4: 3R 3 Hydroxydecanoyl acyl carrier proteinNADP oxidoreductase | 3 Oxodecanoyl acyl carrier protein + H + Nicotinamide adenine dinucleotide phosphate reduced → 3R 3 Hydroxydecanoyl acyl carrier protein + Nicotinamide adenine dinucleotide phosphate | cytoplasm | - | llmg_1784 | -
HDEHL4: 3R 3 Hydroxybutanoyl acyl carrier protein hydro lyase | 3R 3 Hydroxydecanoyl acyl carrier protein → trans Dec 2 enoyl acyl carrier protein + H2O | cytoplasm | - | llmg_0538 or llmg_1781 | -
DEMAT4: Decanoyl acyl carrier proteinmalonyl CoA C acyltransferase | trans Dec 2 enoyl acyl carrier protein + H + Nicotinamide adenine dinucleotide reduced → Decanoyl acyl carrier protein + Nicotinamide adenine dinucleotide | cytoplasm | - | llmg_0539 | -
MCMAT5: Decanoyl acyl carrier proteinmalonyl acyl carrier protein C acyltransferase | Decanoyl acyl carrier protein + H + Malonyl acyl carrier protein → 3 Oxododecanoyl acyl carrier protein + Acyl carrier Protein + CO2 | cytoplasm | - | llmg_1783 | -
HDDR5: 3R 3 Hydroxydodecanoyl acyl carrier proteinNADP oxidoreductase | 3 Oxododecanoyl acyl carrier protein + H + Nicotinamide adenine dinucleotide phosphate reduced → R 3 Hydroxydodecanoyl acyl carrier protein + Nicotinamide adenine dinucleotide phosphate | cytoplasm | - | llmg_1784 | -
HDDHL5: 3R 3 Hydroxybutanoyl acyl carrier protein hydro lyase | R 3 Hydroxydodecanoyl acyl carrier protein → trans Dodec 2 enoyl acyl carrier protein + H2O | cytoplasm | - | llmg_0538 or llmg_1781 | -
DDMAT5: Dodecanoyl acyl carrier protein malonyl CoA C acyltransferase | trans Dodec 2 enoyl acyl carrier protein + H + Nicotinamide adenine dinucleotide reduced → Dodecanoyl acyl carrier protein + Nicotinamide adenine dinucleotide | cytoplasm | - | llmg_0539 | -